MNXR110974: N8-acetylspermidine amidohydrolase

Reaction: spermidine + acetate = N(8)-acetylspermidine + H2O
Mass and charge balanced.
Compounds:
- spermidine (MNXM124; chebi:57834), C7H22N3, charge 3, SMILES [NH3+]CCCC[NH2+]CCC[NH3+]
- acetate (MNXM26; chebi:30089), C2H3O2, charge -1, SMILES CC(=O)[O-]
- N(8)-acetylspermidine (MNXM1679; chebi:58535), C9H23N3O, charge 2, SMILES CC(=O)NCCCC[NH2+]CCC[NH3+]
- H2O (WATER; mnx:WATER), H2O, charge 0, SMILES [H]O[H]
EC numbers: 3.5.1.48 (acetylspermidine deacetylase)

The same reaction in each source database:
- KEGG R07300 (N8-acetylspermidine amidohydrolase): N8-Acetylspermidine + H2O <=> Acetate + Spermidine
- MetaCyc ACETYLSPERMIDINE-DEACETYLASE-RXN: H2O + N8-acetylspermidine => spermidine + acetate
- Rhea 23928: N(8)-acetylspermidine + H2O = spermidine + acetate
- ModelSEED rxn05052 (N8-acetylspermidine amidohydrolase; 8-N-acetylspermidine amidohydrolase; N-acetylspermidine deacetylase; N1-acetylspermidine amidohydrolase (incorrect); N8-acetylspermidine deacetylase; N8-monoacetylspermidine deacetylase; R07300; acetylspermidine deacetylase): H2O + N8-Acetylspermidine = Acetate + Spermidine
